Relations of Homo sapiens TP53BP2 in PhosphoSitePlus, through Pathway Commons

TP53BP2 has its phosphorylation controlled by MAPK1 [PMID 24312625].